MNXR203418: reaction in the MetaNetX namespace

Reaction: octacosanoyl-CoA + 2 H(+) + 2 NADPH = 2 NADP(+) + octacosan-1-ol + CoA
Mass and charge balanced.
Compounds:
- octacosanoyl-CoA (MNXM145792; chebi:74141), C49H86N7O17P3S, charge -4, SMILES CCCCCCCCCCCCCCCCCCCCCCCCCCCC(=O)SCCNC(=O)CCNC(=O)[C@H](O)C(C)(C)COP(=O)([O-])OP(=O)([O-])OC[C@H]1O[C@@H](N2C=NC3=C2N=CN=C3N)[C@H](O)[C@@H]1OP(=O)([O-])[O-]
- H(+) (MNXM1; mnx:PROTON), H, charge 1, SMILES [H+]
- NADPH (MNXM738702; chebi:57783), C21H26N7O17P3, charge -4, SMILES NC(=O)C1=CN([C@@H]2O[C@H](COP(=O)([O-])OP(=O)([O-])OC[C@H]3O[C@@H](N4C=NC5=C4N=CN=C5N)[C@H](OP(=O)([O-])[O-])[C@@H]3O)[C@@H](O)[C@H]2O)C=CC1
- NADP(+) (MNXM5; chebi:58349), C21H25N7O17P3, charge -3, SMILES NC(=O)C1=CC=C[N+]([C@@H]2O[C@H](COP(=O)([O-])OP(=O)([O-])OC[C@H]3O[C@@H](N4C=NC5=C4N=CN=C5N)[C@H](OP(=O)([O-])[O-])[C@@H]3O)[C@@H](O)[C@H]2O)=C1
- octacosan-1-ol (MNXM65274; chebi:28243), C28H58O, charge 0, SMILES CCCCCCCCCCCCCCCCCCCCCCCCCCCCO
- CoA (MNXM727276; chebi:57287), C21H32N7O16P3S, charge -4, SMILES CC(C)(COP(=O)([O-])OP(=O)([O-])OC[C@H]1O[C@@H](N2C=NC3=C2N=CN=C3N)[C@H](O)[C@@H]1OP(=O)([O-])[O-])[C@@H](O)C(=O)NCCC(=O)NCCS

The same reaction in each source database:
- Rhea 81743: octacosanoyl-CoA + 2 NADPH + 2 H(+) = octacosan-1-ol + 2 NADP(+) + CoA
